Methyl-accepting chemotaxis protein I (tsr, b4355, UniProt P02942)

Organism: Escherichia coli K-12 MG1655
General function: signal transduction
Specific function: Receptor for the attractant L-serine and related amino acids. Is also responsible for chemotaxis away from a wide range of repellents, including leucine, indole, and weak acids.Chemotactic-signal transducers respond to changes in the concentration of attractants and repellents in the environment, transduce a signal from the outside to the inside of the cell, and facilitate sensory adaptation through the variation of the level of methylation. Attractants increase the level of methylation while repellents decrease the level of methylation, the methyl groups are added by the methyltransferase CheR and removed by the methylesterase CheB.

Gene Ontology:
Function: cell motility; chemotaxis; integral component of plasma membrane; protein histidine kinase binding; response to amino acid; signal transduction; transmembrane signaling receptor activity